Organism: Homo sapiens

Ligands in cell-cell communication lists:
- JAG1 (Protein jagged-1): listed by Baccin 2019 (via LIANA), CellCall (via LIANA), CellChatDB (via LIANA), CellChatDB v2, CellPhoneDB (via LIANA), CellPhoneDB v5, CellTalkDB, Cellinker (via LIANA), ConnectomeDB2025, HPMR (via LIANA), ICELLNET (via LIANA), ICELLNET v2, LIANA consensus, LRdb, NicheNet v1, NicheNet v2, OmniPath ligrecextra, Pavlicev 2017, Qiao 2014, Ramilowski 2015, Raredon 2019, connectomeDB2020, iTALK; NOTCH signalling; cell-cell contact; Signaling by Notch; ligand-receptor; Notch pathway; plasma membrane ligand; inferred from the human pair; literature supported; stimulation; NOTCH; PMID 22353464, 16921404, 26198319, 32196115, 32103204, 10551863, 10958687, 32820046, 21071413, 18660822, 22363130, 18988627, 22330899, 23331499
- DLL1 (Delta-like protein 1): listed by Baccin 2019 (via LIANA), CellCall (via LIANA), CellChatDB (via LIANA), CellChatDB v2, CellPhoneDB (via LIANA), CellPhoneDB v5, CellTalkDB, Cellinker (via LIANA), ConnectomeDB2025, ICELLNET (via LIANA), ICELLNET v2, LIANA consensus, LRdb, NicheNet v1, NicheNet v2, OmniPath ligrecextra, Pavlicev 2017, Qiao 2014, Ramilowski 2015, Raredon 2019, connectomeDB2020, iTALK; NOTCH signalling; cell-cell contact; Signaling by Notch; ligand-receptor; Notch pathway; plasma membrane ligand; inferred from the human pair; literature supported; stimulation; NOTCH; PMID 22353464, 21685328, 10958687, 30289388, 32820046, 9244302, 23111325
- DLL4 (Delta-like protein 4): listed by Baccin 2019 (via LIANA), CellCall (via LIANA), CellChatDB (via LIANA), CellChatDB v2, CellPhoneDB (via LIANA), CellPhoneDB v5, CellTalkDB, Cellinker (via LIANA), ConnectomeDB2025, ICELLNET (via LIANA), ICELLNET v2, LIANA consensus, LRdb, NicheNet v1, NicheNet v2, OmniPath ligrecextra, Pavlicev 2017, Ramilowski 2015, Raredon 2019, connectomeDB2020, iTALK; NOTCH signalling; cell-cell contact; Signaling by Notch; ligand-receptor; Notch pathway; plasma membrane ligand; inferred from the human pair; literature supported; stimulation; NOTCH; PMID 22353464, 15137944, 19494260, 22842086, 30289388, 32820046, 30181175
- JAG2 (Protein jagged-2): listed by Baccin 2019 (via LIANA), CellCall (via LIANA), CellChatDB (via LIANA), CellChatDB v2, CellPhoneDB (via LIANA), CellPhoneDB v5, CellTalkDB, Cellinker (via LIANA), ConnectomeDB2025, ICELLNET (via LIANA), ICELLNET v2, LIANA consensus, LRdb, NicheNet v1, NicheNet v2, OmniPath ligrecextra, Pavlicev 2017, Qiao 2014, Ramilowski 2015, connectomeDB2020, iTALK; NOTCH signalling; cell-cell contact; Signaling by Notch; ligand-receptor; Notch pathway; plasma membrane ligand; inferred from the human pair; literature supported; stimulation; PMID 22353464, 16921404, 10958687, 32820046, 21071413, 16713569, 18988627, 23331499
- DLL3 (Delta-like protein 3): listed by CellCall (via LIANA), CellChatDB (via LIANA), CellChatDB v2, CellPhoneDB (via LIANA), CellPhoneDB v5, CellTalkDB, Cellinker (via LIANA), ICELLNET (via LIANA), ICELLNET v2, LIANA consensus, LRdb, NicheNet v1, NicheNet v2, OmniPath ligrecextra, Pavlicev 2017, Ramilowski 2015, connectomeDB2020, iTALK; NOTCH signalling; cell-cell contact; Signaling by Notch; ligand-receptor; Notch pathway; plasma membrane ligand; putative; stimulation; PMID 22353464, 16921404, 29910816, 11823422, 23331499
- DLK1 (Protein delta homolog 1): listed by CellChatDB (via LIANA), CellChatDB v2, CellPhoneDB (via LIANA), CellPhoneDB v5, CellTalkDB, Cellinker (via LIANA), ICELLNET v2, LIANA consensus, LRdb, NicheNet v1, NicheNet v2, OmniPath ligrecextra, Pavlicev 2017, Ramilowski 2015, connectomeDB2020, iTALK; NOTCH signalling; cell-cell contact; Signaling by Notch; ligand-receptor; Notch pathway; plasma membrane; secreted ligand; putative; PMID 22353464
- MFNG (Beta-1,3-N-acetylglucosaminyltransferase manic fringe): listed by CellCall (via LIANA), CellTalkDB, ConnectomeDB2025, LIANA consensus, LRdb, NicheNet v2, OmniPath ligrecextra, Ramilowski 2015, connectomeDB2020, iTALK; secreted ligand; inferred from the human pair; literature supported; inhibition; PMID 26198319, 32196115, 11346656
- PSEN1 (Presenilin-1): listed by CellTalkDB, Cellinker (via LIANA), LIANA consensus, LRdb, NicheNet v1, NicheNet v2, OmniPath ligrecextra, Ramilowski 2015, connectomeDB2020, iTALK; plasma membrane ligand; literature supported; predicted; stimulation; PMID 26198319, 32196115, 11518718
- CNTN1 (Contactin-1): listed by CellChatDB v2, CellPhoneDB v5, ConnectomeDB2025, ICELLNET v2, LIANA consensus, NicheNet v1, NicheNet v2, OmniPath ligrecextra, connectomeDB2020; CNTN signalling; cell-cell contact; Signaling by Notch; ligand-receptor; Notch pathway; plasma membrane ligand; inferred from the human pair; predicted; PMID 14567914, 33957164
- MDK (Midkine): listed by ConnectomeDB2025, ICELLNET v2, LIANA consensus, NicheNet v1, NicheNet v2, connectomeDB2020; Notch pathway; secreted ligand; predicted; PMID 18469519
- ADAM10 (Disintegrin and metalloproteinase domain-containing protein 10): listed by CellTalkDB, LIANA consensus, NicheNet v2; PMID 24842903
- APP (Amyloid-beta precursor protein): listed by CellTalkDB, ConnectomeDB2025, LIANA consensus; PMID 16118793
- IL24 (Interleukin-24): listed by CellPhoneDB (via LIANA), LIANA consensus, NicheNet v1; predicted
- LFNG (Beta-1,3-N-acetylglucosaminyltransferase lunatic fringe): listed by CellCall (via LIANA), NicheNet v2
- ADAM17 (Disintegrin and metalloproteinase domain-containing protein 17): listed by NicheNet v2
- COPA (Coatomer subunit alpha): listed by NicheNet v1; predicted
- EGFL7 (Epidermal growth factor-like protein 7): listed by ConnectomeDB2025; PMID 19503073
- GZMB (Granzyme B): listed by NicheNet v1; predicted
- MFAP5 (Microfibrillar-associated protein 5): listed by ConnectomeDB2025; PMID 32293074
- NID1 (Nidogen-1): listed by NicheNet v1; predicted
- NTN1 (Netrin-1): listed by NicheNet v1; predicted
- NTN3 (Netrin-3): listed by NicheNet v1; predicted

Receptor: NOTCH2
Protein name: Neurogenic locus notch homolog protein 2